Source: MetaCyc pathway diagram

Processes:
1. CTP + phytol => CDP + H+ + phytyl monophosphate
   catalysed by: phosphatidate cytidylyltransferase / phytol kinase [chloroplast membrane]
2. a nucleoside triphosphate + phytyl monophosphate => phytyl diphosphate + a nucleoside diphosphate
   catalysed by: phytyl-P kinase [chloroplast membrane] (needs or is activated by CTP [chloroplast membrane], GTP [chloroplast membrane], UTP [chloroplast membrane], ATP [chloroplast membrane])

Pathway name: phytol salvage pathway

Identifier: PWY-5107
